Text mining of the figure suggests these Homo sapiens genes: SMAD4, SMAD6, SMAD7, SMAD3, TIAM2, SMAD2, SMAD9, PTEN, APP, SMAD5, SMAD1, TIAM1, AR

Caption: Top regulated Pathway Maps and Network processes. Small RNA-seq data from the tumor and metastasis cancer samples were entered into MetaCore and top regulated pathways and network processes were presented. A to E: Regulation of miRNAs in Colorectal Cancer: Top five highest scored pathway maps linked to colorectal cancers with involved in migration and angiogenesis. Upward thermometers have red color and indicate up‑regulated signals and downward (blue) ones indicate downregulated expression levels of the genes. F-H: Generation of biological networks using comparison Analyze Networks (cAN) algorithm common in both Colorectal Cancer groups: Comparison of the disease group enrichment analysis revealed three commonly affected pathways in both groups. I-K: Generation of biological networks using Analyze Networks (AN) algorithm in metastasis Colorectal Cancer group only: This is a variant of the shortest paths algorithm with main parameters of enrichment with enriched miRNAs prioritized based on the number of fragments of canonical pathways in the networks. Up‑regulated genes are marked with red circles; downregulated with blue circles. The 'checkerboard' color indicates mixed expression of the gene between files or between multiple tags for the same gene.
Paper: Exploration of small RNA-seq data for small non-coding RNAs in Human Colorectal Cancer. Srinivas V Koduru, et al. J Genomics. 2017;5:16-31. PMC5362762
Pathway figure: Exploration of small RNA-seq data for small non-coding RNAs in Human Colorectal Cancer
